Complex: INSIG1-SCAP-SREBF2 complex
Organism: Mammalia
Source: CORUM 5.0

Subunits:
INSIG1
SCAP
SREBF2